Reactions and enzymes of one metabolic pathway
1. S-adenosyl-L-methionine + gamma-tocopherol = S-adenosyl-L-homocysteine + alpha-tocopherol
   enzyme: tocopherol C-methyltransferase (EC 2.1.1.95) [Arabidopsis thaliana VTE4]
   note: natural substrates
   ids: KEGG R07236; MetaCyc TOCOPHEROL-O-METHYLTRANSFERASE-RXN; BRENDA BR43934
2. S-adenosyl-L-methionine + 6-geranylgeranyl-2-methylbenzene-1,4-diol = S-adenosyl-L-homocysteine + 6-geranylgeranyl-2,3-dimethylbenzene-1,4-diol
   enzyme: 2-methyl-6-phytyl-1,4-hydroquinone methyltransferase (EC 2.1.1.295) [Arabidopsis thaliana VTE3]
   note: natural substrates
   ids: MetaCyc RXN-14917; BRENDA BR50941
3. S-adenosyl-L-methionine + gamma-tocotrienol = S-adenosyl-L-homocysteine + alpha-tocotrienol
   enzyme: tocopherol C-methyltransferase (EC 2.1.1.95) [Arabidopsis thaliana VTE4]
   note: natural substrates
   ids: MetaCyc RXN-14918; BRENDA BR52801
4. S-adenosyl-L-methionine + delta-tocotrienol = S-adenosyl-L-homocysteine + beta-tocotrienol
   enzyme: tocopherol C-methyltransferase (EC 2.1.1.95) [Arabidopsis thaliana VTE4]
   note: natural substrates
   ids: MetaCyc RXN-14919; BRENDA BR52802
5. S-adenosyl-L-methionine + 2-methyl-6-phytylbenzene-1,4-diol = S-adenosyl-L-homocysteine + 2,3-dimethyl-6-phytylbenzene-1,4-diol
   enzyme: 2-methyl-6-phytyl-1,4-hydroquinone methyltransferase (EC 2.1.1.295) [Arabidopsis thaliana VTE3]
   note: natural substrates
   ids: KEGG R07501; MetaCyc RXN-2542; BRENDA BR50939
6. gamma-tocopherol = 2,3-dimethyl-6-phytylbenzene-1,4-diol
   enzyme: tocopherol cyclase (EC 5.5.1.24) [Arabidopsis thaliana VTE1]
   note: natural substrates
   ids: KEGG R07502; MetaCyc RXN-2543; BRENDA BR50792
7. delta-tocopherol = 2-methyl-6-phytylbenzene-1,4-diol
   enzyme: tocopherol cyclase (EC 5.5.1.24) [Arabidopsis thaliana VTE1]
   note: natural substrates
   ids: KEGG R07503; MetaCyc RXN-2561; BRENDA BR50791
8. delta-tocotrienol = 6-geranylgeranyl-2-methylbenzene-1,4-diol
   enzyme: tocopherol cyclase (EC 5.5.1.24) [Arabidopsis thaliana VTE1]
   note: natural substrates
   ids: MetaCyc RXN-14921; BRENDA BR50793
9. gamma-tocotrienol = 6-geranylgeranyl-2,3-dimethylbenzene-1,4-diol
   enzyme: tocopherol cyclase (EC 5.5.1.24) [Arabidopsis thaliana VTE1]
   note: natural substrates
   ids: MetaCyc RXN-14922; BRENDA BR50794,BS427883
10. phytyl diphosphate + homogentisate = diphosphate + 2-methyl-6-phytylbenzene-1,4-diol + CO2
   enzyme: homogentisate phytyltransferase (EC 2.5.1.115) [Arabidopsis thaliana HPT1]
   note: natural substrates
   ids: KEGG R07500; MetaCyc RXN-2541; SABIO-RK 16163; BRENDA BR50958
11. geranylgeranyl diphosphate + homogentisate = diphosphate + 6-geranylgeranyl-2-methylbenzene-1,4-diol + CO2
   enzyme: homogentisate phytyltransferase (EC 2.5.1.115) [Arabidopsis thaliana HPT1]; homogentisate geranylgeranyltransferase (EC 2.5.1.116)
   note: natural substrates
   ids: MetaCyc RXN-14929; SABIO-RK 16162; BRENDA BR50959
Gene names in square brackets are Swiss-Prot proteins with that EC number.

Pathway: vitamin E metabolism (BRENDA pathway; reactions matched in BKMS-react)